Possible Homo sapiens genes, matched automatically to the figure's text: MIF, TNF, JAK1, SOCS3, PTEN, IRAK4, CCL21, NFKBIA, NOX4, GDNF, CNTF, NPS, IKBKE

Caption: Microglial signaling pathways determining development of cells with divergent abilities. Classical activation of the NF-κB signaling is initiated by TLRs, as well as other cell surface receptors, including specific IL-1 and TNF, and provides M1 polarization of microglia. PI3K/Akt/mTOR is triggered through the CD74 receptor, whose activation is promoted by MIF. There is quite contradictory evidence that this pathway affects the shift of the microglia/macrophage phenotype toward M1 or M2. Anti-inflammatory cytokines IL-10 and IL-4 induce STAT3 and STAT6 phosphorylation, respectively, via JAK1, which promotes polarization toward the M2 phenotype. The activation of STAT1, in turn, leads to polarization toward a neurotoxic M2 phenotype of microglia. Normally, there is a balance between the activation of STAT1 and STAT3/STAT6 that strictly regulates the microglia polarization and activity.
Paper: Different Approaches to Modulation of Microglia Phenotypes After Spinal Cord Injury. Elvira Akhmetzyanova, et al. Front Syst Neurosci. 2019;13:37. PMC6718713, FIGURE 1
Pathway figure: Microglial signaling pathways determining development of cells with divergent abilities
